Type: protein
Organism: Homo sapiens

Curated causal relations that act on it:
1. COLGALT1 (Procollagen galactosyltransferase 1) up-regulates the activity of [this protein] by glycosylation.
  Evidence (PMID 19075007; in vitro): Recombinant GLT25D1 and GLT25D2 enzymes showed a strong galactosyltransferase activity toward various types of collagen and toward the serum mannose-binding lectin MBL, which contains a collagen domain. Amino acid analysis of the products of GLT25D1 and GLT25D2 reactions confirmed the transfer of galactose to hydroxylysine residues.
2. COLGALT2 (Procollagen galactosyltransferase 2) up-regulates the activity of [this protein] by glycosylation.
  Evidence (PMID 19075007; in vitro): Recombinant GLT25D1 and GLT25D2 enzymes showed a strong galactosyltransferase activity toward various types of collagen and toward the serum mannose-binding lectin MBL, which contains a collagen domain. Amino acid analysis of the products of GLT25D1 and GLT25D2 reactions confirmed the transfer of galactose to hydroxylysine residues.
3. EGR1 (Early growth response protein 1) increases the expression of [this protein] by transcriptional regulation (indirect).
  Evidence (PMID 21931594; Homo sapiens; Regulation): Egr-1 induced a time-dependent ECM gene expression program, with the number of ECM genes increasing >2.5-fold (from 16 to 41) between 24 and 48 h. Genes in this group include those coding for multiple collagens ([this protein], COL4A2, COL11A1, COL7A1, COL10A1)
4. TGFB1 (Transforming growth factor beta-1 proprotein) increases the expression of [this protein] by transcriptional regulation (indirect).
  Evidence (PMID 20846954; Homo sapiens, lung fibroblast; Regulation): We used diploid human lung fibroblasts (WI38 cells) induced by TGFβ to differentiate into myofibroblast-like cells. In order to characterize this system, we first studied the expression of the myofibroblast marker genes ACTA2 (coding for smooth muscle α-actin; SMA), [this protein] (encoding collagen type IV α1) and SM22A (coding for smooth muscle protein 22-α). As shown in Figure 1A and B, TGFβ induced the expression all three genes.

Regulated entity: COL4A1
Identifier: P02462
Protein name: Collagen alpha-1(IV) chain